MNXR186344: adenosylcobalamin/alpha-ribazole phosphatase

Reaction: Coalpha-[alpha-(2-methyladenin-9-yl)]-Cobeta-adenosylcobamide 5'-phosphate (MNXM818833) + H2O (WATER) = Coalpha-[alpha-(2-methyladenin-7-yl)]-Cobeta-adenosylcobamide (MNXM818834) + phosphate (MNXM9)
Mass and charge balanced.
EC numbers: 3.1.3.73 (adenosylcobalamin/alpha-ribazole phosphatase)

The same reaction in each source database:
- MetaCyc RXN-19319: Coalpha-[alpha-(2-methyladenin-9-yl)]-Cobeta-adenosylcobamide 5'-phosphate + H2O => Coalpha-[alpha-(2-methyladenin-7-yl)]-Cobeta-adenosylcobamide + phosphate
- ModelSEED rxn45519: H2O + Coalpha-[alpha-(2-methyladenin-9-yl)]-Cobeta-adenosylcobamide 5'-phosphate = Phosphate + Coalpha-[alpha-(2-methyladenin-7-yl)]-Cobeta-adenosylcobamide
